EC 1.2.1.72: erythrose-4-phosphate dehydrogenase

Other names: E4P dehydrogenase; E4PDH; erythrose 4-phosphate dehydrogenase
Class: Oxidoreductases (EC 1.-.-.-) > Acting on the aldehyde or oxo group of donors (EC 1.2.-.-) > With NAD(+) or NADP(+) as acceptor (EC 1.2.1.-)
Reaction catalysed:
- D-erythrose 4-phosphate + NAD(+) + H2O = 4-phospho-D-erythronate + NADH + 2 H(+)
Rhea reactions: D-erythrose 4-phosphate + NAD(+) + H2O = 4-phospho-D-erythronate + NADH + 2 H(+) (RHEA:12056)
Comments:
- Was originally thought to be an EC 1.2.1.12, but this has since been disproved, as glyceraldehyde 3-phosphate is not a substrate.
- Forms part of the pyridoxal-5'-phosphate cofactor biosynthesis pathway in Escherichia coli, along with EC 1.1.1.290, EC 2.6.1.52, EC 1.1.1.262, EC 2.6.99.2 and EC 1.4.3.5.
Pathways recorded on its proteins:
- Cofactor biosynthesis; pyridoxine 5'-phosphate biosynthesis; pyridoxine 5'-phosphate from D-erythrose 4-phosphate (92)

Swiss-Prot proteins (92 in 92 organisms):
- Aeromonas hydrophila subsp. hydrophila (strain ATCC 7966 / DSM 30187 / BCRC 13018 / CCUG 14551 / JCM 1027 / KCTC 2358 / NCIMB 9240 / NCTC 8049): epd (A0KGD2)
- Aeromonas salmonicida (strain A449): epd (A4SRF2)
- Aliivibrio fischeri (strain ATCC 700601 / ES114) (Vibrio fischeri): epd (Q5E7R0)
- Aliivibrio fischeri (strain MJ11) (Vibrio fischeri): epd (B5F9T4)
- Aliivibrio salmonicida (strain LFI1238) (Vibrio salmonicida (strain LFI1238)): epd (B6EMW1)
- Alteromonas mediterranea (strain DSM 17117 / CIP 110805 / LMG 28347 / Deep ecotype): epd (B4RWC5)
- Citrobacter koseri (strain ATCC BAA-895 / CDC 4225-83 / SGSC4696): epd (A8APE1)
- Colwellia psychrerythraea (strain 34H / ATCC BAA-681) (Vibrio psychroerythus): epd (Q47XD5)
- Cronobacter sakazakii (strain ATCC BAA-894) (Enterobacter sakazakii): epd (A7MJQ2)
- Edwardsiella ictaluri (strain 93-146): epd (C5BAU7)
- Enterobacter sp. (strain 638): epd (A4WE72)
- Erwinia tasmaniensis (strain DSM 17950 / CFBP 7177 / CIP 109463 / NCPPB 4357 / Et1/99): epd (B2VF24)
- Escherichia coli (strain 55989 / EAEC): epd (B7LFI3)
- Escherichia coli (strain ATCC 8739 / DSM 1576 / NBRC 3972 / NCIMB 8545 / WDCM 00012 / Crooks): epd (B1IT76)
- Escherichia coli (strain K12 / DH10B): epd (B1XEL0)
- Escherichia coli (strain K12 / MC4100 / BW2952): epd (C5A0J7)
- Escherichia coli (strain K12): epd (P0A9B6)
- Escherichia coli (strain SE11): epd (B6I761)
- Escherichia coli (strain SMS-3-5 / SECEC): epd (B1LDD2)
- Escherichia coli (strain UTI89 / UPEC): epd (Q1R7A6)
- Escherichia coli O127:H6 (strain E2348/69 / EPEC): epd (B7UHW9)
- Escherichia coli O139:H28 (strain E24377A / ETEC): epd (A7ZR35)
- Escherichia coli O157:H7: epd (P0A9B8)
- Escherichia coli O157:H7 (strain EC4115 / EHEC): epd (B5YQB9)
- Escherichia coli O17:K52:H18 (strain UMN026 / ExPEC): epd (B7N7H3)
- Escherichia coli O1:K1 / APEC: epd (A1AFB1)
- Escherichia coli O45:K1 (strain S88 / ExPEC): epd (B7MMA9)
- Escherichia coli O6:H1 (strain CFT073 / ATCC 700928 / UPEC): epd (P0A9B7)
- Escherichia coli O6:K15:H31 (strain 536 / UPEC): epd (Q0TDS9)
- Escherichia coli O7:K1 (strain IAI39 / ExPEC): epd (B7NHY6)
- Escherichia coli O8 (strain IAI1): epd (B7LYU4)
- Escherichia coli O81 (strain ED1a): epd (B7MZM0)
- Escherichia coli O9:H4 (strain HS): epd (A8A467)
- Escherichia fergusonii (strain ATCC 35469 / DSM 13698 / CCUG 18766 / IAM 14443 / JCM 21226 / LMG 7866 / NBRC 102419 / NCTC 12128 / CDC 0568-73): epd (B7LPD5)
- Idiomarina loihiensis (strain ATCC BAA-735 / DSM 15497 / L2-TR): epd (Q5QVL6)
- Klebsiella pneumoniae subsp. pneumoniae (strain ATCC 700721 / MGH 78578): epd (A6TDT2)
- Klebsiella variicola (strain 342) (Klebsiella pneumoniae): epd (B5XUB7)
- Pectobacterium atrosepticum (strain SCRI 1043 / ATCC BAA-672) (Erwinia carotovora subsp. atroseptica): epd (Q6D086)
- Pectobacterium carotovorum subsp. carotovorum (strain PC1): epd (C6DFH8)
- Photobacterium profundum (strain SS9): epd (Q6LMN0)
- Photorhabdus laumondii subsp. laumondii (strain DSM 15139 / CIP 105565 / TT01) (Photorhabdus luminescens subsp. laumondii): epd (Q7N7Z6)
- Proteus mirabilis (strain HI4320): epd (B4EUH7)
- Pseudoalteromonas atlantica (strain T6c / ATCC BAA-1087): epd (Q15QK3)
- Pseudoalteromonas translucida (strain TAC 125): epd (Q3ILL8)
- Psychromonas ingrahamii (strain DSM 17664 / CCUG 51855 / 37): epd (A1SVN9)
- Salmonella agona (strain SL483): epd (B5F5J5)
- Salmonella arizonae (strain ATCC BAA-731 / CDC346-86 / RSK2980): epd (A9MRF0)
- Salmonella choleraesuis (strain SC-B67): epd (Q57K44)
- Salmonella dublin (strain CT_02021853): epd (B5FUI3)
- Salmonella enteritidis PT4 (strain P125109): epd (B5QXJ7)
- Salmonella gallinarum (strain 287/91 / NCTC 13346): epd (B5RE31)
- Salmonella heidelberg (strain SL476): epd (B4THF4)
- Salmonella newport (strain SL254): epd (B4T5H2)
- Salmonella paratyphi A (strain AKU_12601): epd (B5BFN5)
- Salmonella paratyphi A (strain ATCC 9150 / SARB42): epd (Q5PJI5)
- Salmonella paratyphi B (strain ATCC BAA-1250 / SPB7): epd (A9N3Q6)
- Salmonella paratyphi C (strain RKS4594): epd (C0PY46)
- Salmonella schwarzengrund (strain CVM19633): epd (B4TV39)
- Salmonella typhi: epd (Q8XGA4)
- Salmonella typhimurium (strain LT2 / SGSC1412 / ATCC 700720): epd (Q7CPU5)
- Shewanella amazonensis (strain ATCC BAA-1098 / SB2B): epd (A1S9A4)
- Shewanella baltica (strain OS223): epd (B8E5U5)
- Shewanella denitrificans (strain OS217 / ATCC BAA-1090 / DSM 15013): epd (Q12QA4)
- Shewanella frigidimarina (strain NCIMB 400): epd (Q087Q7)
- Shewanella halifaxensis (strain HAW-EB4): epd (B0TUC0)
- Shewanella loihica (strain ATCC BAA-1088 / PV-4): epd (A3QAX7)
- Shewanella oneidensis (strain ATCC 700550 / JCM 31522 / CIP 106686 / LMG 19005 / NCIMB 14063 / MR-1): epd (Q8EIB2)
- Shewanella pealeana (strain ATCC 700345 / ANG-SQ1): epd (A8H0M9)
- Shewanella piezotolerans (strain WP3 / JCM 13877): epd (B8CU41)
- Shewanella putrefaciens (strain CN-32 / ATCC BAA-453): epd (A4Y3R9)
- Shewanella sp. (strain ANA-3): epd (A0L0K7)
- Shewanella sp. (strain MR-4): epd (Q0HM63)
- Shewanella sp. (strain MR-7): epd (Q0HRM3)
- Shewanella sp. (strain W3-18-1): epd (A1RN69)
- Shigella boydii serotype 18 (strain CDC 3083-94 / BS512): epd (B2U0U3)
- Shigella boydii serotype 4 (strain Sb227): epd (Q31WI6)
- Shigella dysenteriae serotype 1 (strain Sd197): epd (Q32BY7)
- Shigella flexneri: epd (P0A9B9)
- Shigella flexneri serotype 5b (strain 8401): epd (Q0T0X3)
- Shigella sonnei (strain Ss046): epd (Q3YXU5)
- Tolumonas auensis (strain DSM 9187 / NBRC 110442 / TA 4): epd (C4L9J3)
- Vibrio campbellii (strain ATCC BAA-1116): epd (A7MTQ2)
- Vibrio cholerae serotype O1 (strain ATCC 39315 / El Tor Inaba N16961): epd (P0C6C2)
- Vibrio cholerae serotype O1 (strain ATCC 39541 / Classical Ogawa 395 / O395): epd (A5F9G1)
- Vibrio parahaemolyticus serotype O3:K6 (strain RIMD 2210633): epd (Q87LL0)
- Vibrio vulnificus (strain CMCP6): epd (Q8DCA1)
- Vibrio vulnificus (strain YJ016): epd (Q7MHL0)
- Yersinia enterocolitica serotype O:8 / biotype 1B (strain NCTC 13174 / 8081): epd (A1JPR1)
- Yersinia pestis: epd (Q7CGS4)
- Yersinia pestis bv. Antiqua (strain Antiqua): epd (Q1CB62)
- Yersinia pestis bv. Antiqua (strain Nepal516): epd (Q1CEY2)
- Yersinia pseudotuberculosis serotype I (strain IP32953): epd (Q666Q0)
